Organism: Escherichia coli K-12 MG1655
Source: EcoCyc 27.1

Reaction steps:
1. an [HPr protein]-Nπ-phospho-L-histidine [in] + D-mannopyranose [out] => D-mannopyranose 6-phosphate [in] + an [HPr]-L-histidine [in] (EC 2.7.1.191; location: inner membrane (sensu Gram-negative Bacteria))
   enzyme: D-mannose PTS permease, encoded by manX (b1817) + manY (b1818) + manZ (b1819); evidence: experimental, PMID 5545083, 1097393
2. D-mannopyranose 6-phosphate <=> β-D-fructofuranose 6-phosphate (EC 5.3.1.8)
   enzyme: mannose-6-phosphate isomerase, encoded by manA (b1613); cofactors: Zn2+; inhibited by 5-phospho-D-arabinonohydroxamate (competitive); Km β-D-fructofuranose 6-phosphate 150 µM, D-mannopyranose 6-phosphate 1210 µM; evidence: experimental, PMID 5335965, 4862193. Note: An average Keq = 1.10 was calculated for E. coli mannose-6-phosphate isomerase (phosphomannose isomerase) indicating that both directions are thermodynamically equal.   The enzyme used by, [PMID 16131071] and [PMID 21058398] was a commercial preparation. The E. coli strain it was derived from was not identified.  Substrate inhibition was observed at fructose-6-phosphate concentrations greater than 0.5 mM.

Genes (4): manX, manY, manZ, manA

This is the pathway D-mannose degradation I

Identifier: MANNCAT-PWY
Pathway class: D-Mannose-Degradation
Linked pathways: β-D-fructofuranose 6-phosphate -> glycolysis I (from glucose 6-phosphate); α-D-mannopyranose 6-phosphate -> mannose-specific PTS enzyme II
Evidence: experimental

Summary:
D-mannose can serve as a total source of carbon and energy for growth of E. coli. Because mannose is taken up via a phosphotransferase system (PTS), the first intracellular species is D-mannose-6-phosphate. mannose-6-phosphate isomerase converts D-mannose-6-phosphate to D-fructose-6-phosphate, an intermediate of glycolysis, and hence it flows through the pathways of central metabolism to satisfy the cell's need for precursor metabolites, reducing power, and metabolic energy. 

Utilization of mannose by E. coli does not require an inducer.

Review: Mayer, C. and W. Boos, Hexose/Pentose and Hexitol/Pentitol Metabolism. EcoSal Module 3.4.1
